MNXR191653: reaction in the MetaNetX namespace

Reaction: 3-[(2R)-3,5-dioxo-4-[(2E.4S,6S,8E,10E,12E)-4,6,12-trimethyltetradeca-2,8,10,12-tetraenoyl]pyrrolidin-2-yl]-2-hydroxy-2-methylpropanoate + H(+) = sch210972
Mass and charge balanced.
Compounds:
- 3-[(2R)-3,5-dioxo-4-[(2E.4S,6S,8E,10E,12E)-4,6,12-trimethyltetradeca-2,8,10,12-tetraenoyl]pyrrolidin-2-yl]-2-hydroxy-2-methylpropanoate (MNXM1106919; seedM:cpd35608), C25H33NO6, charge -2, SMILES C/C=C(C)/C=C/C=C/C[C@H](C)C[C@H](C)/C=C/C(=O)C1=C([O-])[C@@H](CC(C)(O)C(=O)[O-])NC1=O
- H(+) (MNXM1; mnx:PROTON), H, charge 1, SMILES [H+]
- sch210972 (MNXM1370971; seedM:cpd35656), C25H34NO6, charge -1, SMILES C/C=C(/C)[C@@H]1C=C[C@@H]2C[C@H](C)C[C@H](C)[C@H]2[C@@H]1C(=O)C1C(=O)N[C@H](C[C@@](C)(O)C(=O)[O-])C1=O

The same reaction in each source database:
- ModelSEED rxn42046: 3-[(2R)-3,5-dioxo-4-[(2E.4S,6S,8E,10E,12E)-4,6,12-trimethyltetradeca-2,8,10,12-tetraenoyl]pyrrolidin-2-yl]-2-hydroxy-2-methylpropanoate = sch210972
